MNXR205299: reaction in the MetaNetX namespace

Reaction: (25R)-3alpha,7alpha-dihydroxy-5beta-cholestan-26-oate + NADPH = 3Alpha,7Alpha-Dihydroxy-5Beta-Cholestan-27-Al + NADP(+) + H2O
Not balanced or not checked.
Compounds:
- (25R)-3alpha,7alpha-dihydroxy-5beta-cholestan-26-oate (MNXM1107209; chebi:58750), C27H45O4, charge -1, SMILES C[C@H](CCC[C@@H](C)[C@H]1CC[C@H]2[C@@H]3[C@H](O)C[C@@H]4C[C@H](O)CC[C@]4(C)[C@H]3CC[C@]12C)C(=O)[O-]
- NADPH (MNXM738702; chebi:57783), C21H26N7O17P3, charge -4, SMILES NC(=O)C1=CN([C@@H]2O[C@H](COP(=O)([O-])OP(=O)([O-])OC[C@H]3O[C@@H](N4C=NC5=C4N=CN=C5N)[C@H](OP(=O)([O-])[O-])[C@@H]3O)[C@@H](O)[C@H]2O)C=CC1
- 3Alpha,7Alpha-Dihydroxy-5Beta-Cholestan-27-Al (MNXM1560364; vmhM:CE5133), C27H46O5, charge 0, SMILES CC(C=O)C(O)CCC(C)C1CCC2C3C(O)CC4CC(O)CCC4(C)C3CC(O)C12C
- NADP(+) (MNXM5; chebi:58349), C21H25N7O17P3, charge -3, SMILES NC(=O)C1=CC=C[N+]([C@@H]2O[C@H](COP(=O)([O-])OP(=O)([O-])OC[C@H]3O[C@@H](N4C=NC5=C4N=CN=C5N)[C@H](OP(=O)([O-])[O-])[C@@H]3O)[C@@H](O)[C@H]2O)=C1
- H2O (WATER; mnx:WATER), H2O, charge 0, SMILES [H]O[H]

The same reaction in each source database:
- VMH HMR_1691: Water + Nicotinamide adenine dinucleotide phosphate + 3Alpha,7Alpha-Dihydroxy-5Beta-Cholestan-27-Al => h + Nicotinamide adenine dinucleotide phosphate - reduced + 3alpha,7alpha-Dihydroxy-5beta-cholestanate
